EC 2.1.1.381: arginine N(omega)-methyltransferase

Class: Transferases (EC 2.-.-.-) > Transferring one-carbon groups (EC 2.1.-.-) > Methyltransferases (EC 2.1.1.-)
Reaction catalysed:
- L-arginine + S-adenosyl-L-methionine = N(omega)-methyl-L-arginine + S-adenosyl-L-homocysteine + H(+)
Rhea reactions: L-arginine + S-adenosyl-L-methionine = N(omega)-methyl-L-arginine + S-adenosyl-L-homocysteine + H(+) (RHEA:59756)
Comments:
- The enzyme, characterized from the bacterium Streptomyces achromogenes subsp. streptozoticus, participates in the biosynthesis of the glucosamine-nitrosourea antibiotic streptozotocin.
Pathways recorded on its proteins:
- Antibiotic biosynthesis (1)

Swiss-Prot proteins (1 in 1 organisms):
- Streptomyces achromogenes subsp. streptozoticus: sznE (A0A411EW25)
